MNXR198678: retinal dehydrogenase

Reaction: NADH + retinoate + 2 H(+) = retinal + NAD(+) + H2O
Mass and charge balanced.
Compounds:
- NADH (MNXM10; chebi:57945), C21H27N7O14P2, charge -2, SMILES NC(=O)C1=CN([C@@H]2O[C@H](COP(=O)([O-])OP(=O)([O-])OC[C@H]3O[C@@H](N4C=NC5=C4N=CN=C5N)[C@H](O)[C@@H]3O)[C@@H](O)[C@H]2O)C=CC1
- retinoate (MNXM1364380; chebi:15036), C20H27O2, charge -1, SMILES CC(C=CC1=C(C)CCCC1(C)C)=CC=CC(C)=CC(=O)[O-]
- H(+) (MNXM1; mnx:PROTON), H, charge 1, SMILES [H+]
- retinal (MNXM1105989; chebi:15035), C20H28O, charge 0, SMILES CC(C=CC=C(C)C=CC1=C(C)CCCC1(C)C)=CC=O
- NAD(+) (MNXM8; chebi:57540), C21H26N7O14P2, charge -1, SMILES NC(=O)C1=CC=C[N+]([C@@H]2O[C@H](COP(=O)([O-])OP(=O)([O-])OC[C@H]3O[C@@H](N4C=NC5=C4N=CN=C5N)[C@H](O)[C@@H]3O)[C@@H](O)[C@H]2O)=C1
- H2O (WATER; mnx:WATER), H2O, charge 0, SMILES [H]O[H]
EC numbers: 1.2.1.36 (retinal dehydrogenase)

The same reaction in each source database:
- Rhea 16177: retinal + NAD(+) + H2O = retinoate + NADH + 2 H(+)
